Kinetic measurements of one enzymatic reaction
Bombyx mori: Phosphoric monoester hydrolases (EC 3.1.3), EPP (Q7YTB0). Source: Purification, kinetic characterization, and molecular cloning of a novel enzyme ecdysteroid-phosphate phosphatase (PMID 12721294).
  forward direction; rate law Michaelis-Menten; pH 7.5, 37 °C; Km(2-Deoxyecdysone 22-phosphate) 1.493e-05 M, Vmax 7.783e-05 mol s^-1 g^-1, kcat 3.53 s^-1, concentration(2-Deoxyecdysone 22-phosphate) 4e-07 to 0.0002048 M, kcat/Km(2-Deoxyecdysone 22-phosphate) 2.32e+05 M^-1 s^-1

Reaction: H2O + 2-Deoxyecdysone 22-phosphate <-> Phosphate + 2-Deoxyecdysone (SABIO-RK)